KIR2DS4
Organism: Homo sapiens
Identifier: P43632
Protein name: Killer cell immunoglobulin-like receptor 2DS4

Regulation collected from pathway and interaction resources:
HLA-C (HLA class I histocompatibility antigen, C alpha chain) activates KIR2DS4 [CellChatDB, Fantom5, HPMR, HPRD, ICELLNET, Ramilowski2015, Wang, connectomeDB2020, iTALK; PMID 28484462, 15265913, 31210416, 9521070, 27455421, 31138701, 95]
HLA-A (HLA class I histocompatibility antigen, A alpha chain) activates KIR2DS4 [Cellinker, ICELLNET, Wang; PMID 31210416, 19858347]
HLA-F (HLA class I histocompatibility antigen, alpha chain F) activates KIR2DS4 [HINT, IntAct, Wang; PMID 24018270, 27649529]
Signalling regulators without a cited paper, each activates KIR2DS4: HLA-B, HLA-E, HLA-G [Wang]
Small molecules without a cited paper, each acts on KIR2DS4: 126941 [CancerDrugsDB]

Intercellular roles and location: adhesion, cell adhesion, cell surface, extracellular, plasma membrane, plasma membrane transmembrane, receptor, transmembrane, transmembrane predicted